Pathway figure: Different patterns of inflammatory gene activation in cerebral cortex and cerebellum of Npc1−/− mice
Paper: Differential Interferon Signaling Regulation and Oxidative Stress Responses in the Cerebral Cortex and Cerebellum Could Account for the Spatiotemporal Pattern of Neurodegeneration in Niemann–Pick Disease Type C. Andrew J. Tolan, et al. Genes (Basel). 2024 Jan;15(1). PMC10815326, F7
Automatic matches of the figure's words to Homo sapiens gene names (unchecked): NPC1, TLR4, CKLF, CXCL3, SPRED2, EBI3, CXCL12, CCL7, CXCL10, CXCL6

Caption: Different patterns of inflammatory gene activation in cerebral cortex and cerebellum of Npc1−/− mice. The enrichment score in the central circle of the figure represents arbitrary-color-coded relative changes at multiple levels of evaluation: cytokines and chemokines; gene sets; biological pathways, and phenotype severity in cerebral cortex (Cx) and cerebellum (Cb). All comparisons are described clockwise from the top. Npc1−/− Cortex vs. Npc1−/− cerebellum. The most severe disease phenotype is observed in the cerebellum of Npc1−/− mice (red-colored Cb), and it correlates with the highest enrichment of NF-kB, TLR4, IFN-g and IFN-a gene sets and the highest upregulation of anti-viral response, microglial activation, anti-microbial response, and T-lymphocyte activation/chemotaxis, compared to the cerebral cortex. The enrichment of the Detoxification/Response to ROS gene sets show the opposite pattern, being higher in Cx than in Cb. Thus, it is plausible that a combination of a weaker oxidative stress response and stronger inflammation activation in the cerebellum could explain, at least in part, the earlier and more severe onset and progression of pathogenesis in this area of the brain. Npc1−/− cerebellum vs wildtype cerebellum. All parameters for wildtype cerebellum are shown in blue to denote baseline levels. As highlighted above, the combination of a relatively low enrichment in Detoxification/Response to ROS pathways and high levels of inflammatory parameters contribute to an enhanced vulnerability in the cerebellum. Wildtype cerebral cortex vs wildtype cerebellum. All parameters are depicted in blue color to denote base values in both Cb and Cx in the wildtype brain. Npc1−/− cerebral cortex vs wildtype cerebral cortex. While there is a relative increase of inflammatory markers (shown in orange), the enrichment patterns of Detoxification/Response to ROS gene sets suggest a mechanism for a slower inflammatory activation and pathogenic onset and progression in the cerebral cortex (Cx depicted in orange)
